Pathway: riboflavin biosynthesis
Organism: Staphylococcus aureus (strain MSSA476)

Class: Cofactor biosynthesis

Sub-pathway: 2-hydroxy-3-oxobutyl phosphate from D-ribulose 5-phosphate
Step 1 of 1: Riboflavin biosynthesis protein RibBA, gene ribBA (SAS1692), UniProt Q6G8G1, EC 4.1.99.12, 3.5.4.25
  D-ribulose 5-phosphate = (2S)-2-hydroxy-3-oxobutyl phosphate + formate + H(+) [RHEA:18457]
  GTP + 4 H2O = 2,5-diamino-6-hydroxy-4-(5-phosphoribosylamino)-pyrimidine + formate + 2 phosphate + 3 H(+) [RHEA:23704]
  Cofactors: Mg(2+), Mn(2+), Zn(2+)
  Function: Catalyzes the conversion of D-ribulose 5-phosphate to formate and 3,4-dihydroxy-2-butanone 4-phosphate.
  Function: Catalyzes the conversion of GTP to 2,5-diamino-6-ribosylamino-4(3H)-pyrimidinone 5'-phosphate (DARP), formate and pyrophosphate.
  Evidence for the pathway: by sequence model

Sub-pathway: 5-amino-6-(D-ribitylamino)uracil from GTP
Step 1 of 4: Riboflavin biosynthesis protein RibBA, gene ribBA (SAS1692), UniProt Q6G8G1, EC 4.1.99.12, 3.5.4.25
  D-ribulose 5-phosphate = (2S)-2-hydroxy-3-oxobutyl phosphate + formate + H(+) [RHEA:18457]
  GTP + 4 H2O = 2,5-diamino-6-hydroxy-4-(5-phosphoribosylamino)-pyrimidine + formate + 2 phosphate + 3 H(+) [RHEA:23704]
  Cofactors: Mg(2+), Mn(2+), Zn(2+)
  Evidence for the pathway: by sequence model

Sub-pathway: riboflavin from 2-hydroxy-3-oxobutyl phosphate and 5-amino-6-(D-ribitylamino)uracil
Step 1 of 2: 6,7-dimethyl-8-ribityllumazine synthase, gene ribH (SAS1691), UniProt Q6G8G2, EC 2.5.1.78
  (2S)-2-hydroxy-3-oxobutyl phosphate + 5-amino-6-(D-ribitylamino)uracil = 6,7-dimethyl-8-(1-D-ribityl)lumazine + phosphate + 2 H2O + H(+) [RHEA:26152]
  Function: Catalyzes the formation of 6,7-dimethyl-8-ribityllumazine by condensation of 5-amino-6-(D-ribitylamino)uracil with 3,4-dihydroxy-2-butanone 4-phosphate. This is the penultimate step in the biosynthesis of riboflavin.
  Evidence for the pathway: by sequence model
